Phenothrin (INN)
KEGG drug D08357
Also called: Hegor antipoux (TN)

## Properties
  Formula: C23H26O3
  Exact mass: 350.1882
  Mol weight: 350.45

## Efficacy
  Insecticide

## Diseases
  Scabies

## Classification
  Anatomical Therapeutic Chemical (ATC) classification > P ANTIPARASITIC PRODUCTS, INSECTICIDES AND REPELLENTS > P03 ECTOPARASITICIDES, INCL. SCABICIDES, INSECTICIDES AND REPELLENTS > P03A ECTOPARASITICIDES, INCL. SCABICIDES > P03AC Pyrethrines, incl. synthetic compounds > P03AC03 Phenothrin
  Therapeutic category of drugs in Japan > 6  Agents against pathologic organisms and parasites > 64  Parasitics (systemic) > 642  Anthelmintics > 6429  Others
  Classification of Japanese OTC drugs > Agents for sanitation > 82 Pesticides
  Risk category of Japanese OTC drugs > Second-class OTC drugs > Inorganic and organic chemicals > Phenothrin

## Comment
  Pyrethroid (pyrethrin derivative)
  Same as: C14387
  Therapeutic category: 6429
  ATC code: P03AC03
  Product: D08357<JP>

## Cross-references
  CAS: 26002-80-2
  PubChem: 96025044
  ChEBI: 34916
  LigandBox: D08357
  J-GLOBAL: J10.128A
